Molecular networks over-represented by E
Microarray-based transcriptional profiling of Eimeria bovis-infected bovine endothelial host cells. Anja Taubert, et al. Vet Res. 2010 Sep-Oct;41(5):70. PMC2920636, F5

Molecular networks over-represented by E. bovis-regulated host cell molecules 8 (A) and 14 (B) days after in vitro infection. A list of significantly (p ≤ 0.05) regulated molecules in E. bovis-infected endothelial host cells 4, 8 and 14 days after infection was individually subjected to Ingenuity Pathway Analyses which generated highly significant networks displaying up-regulated molecules in red and down-regulated ones in green. (A) Network on molecules involved in cellular movement, immune cell trafficking and inflammatory response (8 days p.i.). (B) Network on molecules involved in cellular assembly and organisation, gene expression and infection mechanism (14 days p.i.). (A color figure is available at www.vetres.org.)

Text mining of the figure suggests these Homo sapiens genes: THBS2, PLAUR, PLAU, VEGFC, PLG, PLAT, PTPN2, ANKRD1, SLC2A1, MRPL2, RPL12, MYC, MYCBP, GRPEL1
